Organism: Methanospirillum hungatei JF-1 (strain ATCC 27890 / DSM 864 / NBRC 100397 / JF-1)

Member: Pantoate kinase, gene Mhun_0831, UniProt Q2FUB2, EC 2.7.1.169
  (R)-pantoate + ATP = (R)-4-phosphopantoate + ADP + H(+) [RHEA:28246] PMID:23200110
  Evidence for the pathway: curator inference (PMID:23200110)
Member: 4-phosphopantoate--beta-alanine ligase, gene Mhun_0832, UniProt Q2FUA9, EC 6.3.2.36
  (R)-4-phosphopantoate + beta-alanine + ATP = (R)-4'-phosphopantothenate + AMP + diphosphate + H(+) [RHEA:27930] PMID:23200110
  Function: Catalyzes the condensation of (R)-4-phosphopantoate and beta-alanine to 4'-phosphopantothenate in the CoA biosynthesis pathway.
  Evidence for the pathway: curator inference (PMID:23200110)
Member: GTP-dependent dephospho-CoA kinase, gene Mhun_2865, UniProt Q2FTM6, EC 2.7.1.237
  3'-dephospho-CoA + GTP = GDP + CoA + H(+) [RHEA:61156]
  Evidence for the pathway: by sequence model
Member: Probable L-tyrosine/L-aspartate decarboxylase, gene mfnA (Mhun_2611), UniProt Q2FSD2, EC 4.1.1.11, 4.1.1.25
  L-tyrosine + H(+) = tyramine + CO2 [RHEA:14345]
  L-aspartate + H(+) = beta-alanine + CO2 [RHEA:19497]
  Cofactors: pyridoxal 5'-phosphate
  Function: Catalyzes the decarboxylation of L-tyrosine to produce tyramine for methanofuran biosynthesis. Can also catalyze the decarboxylation of L-aspartate to produce beta-alanine for coenzyme A (CoA) biosynthesis.
  Evidence for the pathway: by sequence model

Pathway: coenzyme A biosynthesis (cofactor biosynthesis) in Methanospirillum hungatei JF-1 (strain ATCC 27890 / DSM 864 / NBRC 100397 / JF-1).
